A lipid-related gene of Rattus norvegicus (LIPID MAPS Proteome Database).

EC Number: 2.7.1.91;
Summary: catalyzes the conversion of sphingosine to sphingosine 1 phosphate, which plays a role in cell proliferation and differentiation [RGD, Feb 2006]
Catalytic Activity: ATP + sphinganine = ADP + sphinganine 1- phosphate.
Catalytic Activity: ATP + sphingosine = ADP + sphingosine 1- phosphate.
Cofactor: Name=Mg(2+); Xref=ChEBI:CHEBI:18420; Evidence= ;
Function: Catalyzes the phosphorylation of sphingosine to form sphingosine 1-phosphate (SPP), a lipid mediator with both intra- and extracellular functions. Also acts on D-erythro-sphingosine and to a lesser extent sphinganine, but not other lipids, such as D,L-threo-dihydrosphingosine, N,N-dimethylsphingosine, diacylglycerol, ceramide, or phosphatidylinositol (By similarity)
Similarity: Contains 1 DAGKc domain. {ECO:0000255 PROSITE- ProRule:PRU00783}.
Subcellular Location: Cytoplasm . Nucleus . Cell membrane. Note=Translocated from the cytoplasm to the plasma membrane in a CIB1-dependent manner
Subunit: Interacts with CIB1, the interaction occurs in a calcium- dependent manner (By similarity). Binds to calmodulin. Interacts with SPHKAP. Interacts with ACY1
KEGG pathways: Calcium signaling pathway; Fc gamma R-mediated phagocytosis; Metabolic pathways; Sphingolipid metabolism; Sphingosine degradation; Tuberculosis; VEGF signaling pathway
Reactome pathways: Association of TriC/CCT with target proteins during biosynthesis; Chaperonin-mediated protein folding; Metabolism; Metabolism of lipids and lipoproteins; Metabolism of proteins; Protein folding; Signal Transduction; Signaling by VEGF; Sphingolipid de novo biosynthesis; Sphingolipid metabolism; VEGFA-VEGFR2 Pathway; VEGFR2 mediated cell proliferation
GO function: ATP binding (IEA); D-erythro-sphingosine kinase activity (ISS); DNA binding (IEA); NAD+ kinase activity (IEA); diacylglycerol kinase activity (IEA); magnesium ion binding (ISS); sphinganine kinase activity (IEA)
GO process: blood vessel development (IEA); brain development (IEA); calcium-mediated signaling (IEA); cellular response to growth factor stimulus (IEP); cellular response to hydrogen peroxide (IEP); cellular response to starvation (IEP); cyclooxygenase pathway (IDA); female pregnancy (IEP); inflammatory response (IEA); negative regulation of apoptotic process (IMP); positive regulation of NF-kappaB import into nucleus (ISS); positive regulation of NF-kappaB transcription factor activity (ISS); positive regulation of angiogenesis (IEA); positive regulation of cell growth (IEA); positive regulation of cell migration (IMP); positive regulation of fibroblast proliferation (IEA); positive regulation of mitotic cell cycle (IEA); positive regulation of neuron projection development (IMP); positive regulation of neurotransmitter secretion (IMP); positive regulation of protein phosphorylation (IMP); positive regulation of protein ubiquitination (ISS); positive regulation of smooth muscle contraction (IEA); protein kinase C-activating G-protein coupled receptor signaling pathway (IEA); regulation of interleukin-1 beta production (IEA); regulation of tumor necrosis factor-mediated signaling pathway (ISS); response to ATP (IEP); response to amine (IEP); response to interleukin-1 (IEP); response to magnesium ion (IEP); response to organic cyclic compound (IEP); response to progesterone (IEP); sphingosine metabolic process (ISS)
GO component: axon (IDA); cytoplasm (ISS); cytosol (IDA); neuron projection (IDA); nucleus (IEA); plasma membrane (IDA); synaptic vesicle (IDA)
Domains: ATP-NAD kinase-like domain; Diacylglycerol kinase, catalytic domain

This is Sphk1, sphingosine kinase 1 (Rattus norvegicus).